Data on one enzyme class from the literature (BRENDA) (part 5 of 5)

Zhu, F.; Shen, F.; Fan, Y.; Xie, Y.; Xia, Y.; Kong, Y. Osteopontin increases the expression of beta1, 4-galactosyltransferase-I and promotes adhesion in human RL95-2 cells (2012), Glycoconj. J., 29, 347-356.
Organisms: Homo sapiens, Mus musculus
Function: malfunction (adhesion of blastocysts cells in vitro is greatly inhibited when beta 1,4-GalT-I is blocked with the specific antibody) [Homo sapiens]
Expression: down-regulated (inhibition of MEK/ERK, PI3K/AKT and NF-kappaB suppresses recombinant human osteopontin-induced beta1,4-GalT-I expression) [Homo sapiens]; up-regulated (beta 1, 4-GalT-I iss highly expressed in endometrium during implantation window) [Mus musculus]; up-regulated (recombinant human osteopontin protein induces the beta 1,4-GalT-I up-regulation in RL95-2 cells) [Homo sapiens]
Source tissue: RL95-2 cell [Homo sapiens]; uterine endometrium (beta1, 4-GalT-I iss highly expressed in endometrium during implantation window) [Mus musculus]

Wang, Y.; Xu, D.; Tao, R.; Wang, H.; Wang, Q.; Shen, A. beta1,4-Galactosyltransferase-I contributes to the inflammatory processes in synovial tissue of patients with rheumatoid arthritis (2010), Inflamm. Res., 59, 1009-1018.
Organisms: Homo sapiens
Expression: up-regulated (expression of beta1,4-GalT-I and galactose-containing glycans increases in synovial tissue of rheumatoid arthritis patients compared with osteoarthritis patients and healthy controls. Most galactose-containing glycans and beta1,4-GalT-I are expressed in inflammatory cells)
Source tissue: inflammatory cell; synovial tissue

Liu, X.; Cheng, C.; Shao, B.; Wu, X.; Ji, Y.; Lu, X.; Shen, A. The functional interaction between CDK11p58 and beta-1,4-galactosyltransferase I involved in astrocyte activation caused by lipopolysaccharide (2012), Inflammation, 35, 1365-1377.
Organisms: Rattus norvegicus
Function: malfunction (knockdown of beta-1,4-GalT-I reduces the activation potentiation caused by the overexpression of CDK11p58, illustrating the function of CDK11p58 to promote astrocyte activation depends on beta-1,4-GalT-I)
Expression: up-regulated (CDK11p58 and beta-1,4-GalT-I are induced in lipopolysaccharide-challenged rat primary astrocytes in a affinis dose- and time-dependent manner. CDK11p58 regulates the expression of beta-1,4-GalT-I by interacting with it. The expression of beta-1,4-GalT-I increases, and astrocyte activation enhances due to the overexpression of CDK11p58)
Source tissue: astrocyte

Liu, W.; Cui, Z.; Wang, Y.; Zhu, X.; Fan, J.; Bao, G.; Qiu, J.; Xu, D. Elevated expression of beta 1,4-galactosyltransferase-I in cartilage and synovial tissue of patients with osteoarthritis (2012), Inflammation, 35, 647-655.
Organisms: Homo sapiens
Expression: up-regulated (expression of beta1,4-GalT-I increases in the cartilage and synovial tissue of osteoarthritis patients compared with healthy controls)
Source tissue: cartilage (expression of beta1,4-GalT-I increases in the cartilage and synovial tissue of osteoarthritis patients compared with healthy controls); synovial tissue (expression of beta1,4-GalT-I increases in the cartilage and synovial tissue of osteoarthritis patients compared with healthy controls)

Kouno, T.; Kizuka, Y.; Nakagawa, N.; Yoshihara, T.; Asano, M.; Oka, S. Specific enzyme complex of beta-1,4-galactosyltransferase-II and glucuronyltransferase-P facilitates biosynthesis of N-linked human natural killer-1 (HNK-1) carbohydrate (2011), J. Biol. Chem., 286, 31337-31346.
Organisms: Homo sapiens
Function: physiological function (in Neuro2a cells it is shown that beta4GalT-II associates with glucuronyltransferase. beta4GalT-II enhances kinetic efficacy of glucuronyltransferase. Co-expression of beta4GalT-II and glucuronyltransferase increase HNK-1 expression on various glycoproteins in N2a cells, including neural cell adhesion molecule); physiological function (the specific enzyme complex of beta4GalT-II with glucuronyltransferase plays an important role in the biosynthesis of human natural killer-1 carbohydrate)
Variants: expression vectors bearing the luminal domains of beta4GalT-II and glucuronyltransferase show in GST-pulldown assays that the Golgi luminal domains are sufficient for the complex to form

Yang, H.; Yuan, Q.; Chen, Q.; Li, C.; Wu, X.; Peng, C.; Kang, L.; Lu, X.; Sun, H.; Zhou, Z.; Shen, A.; Cheng, C. beta-1,4-galactosyltransferase I promotes tumor necrosis factor-alpha autocrine via the activation of MAP kinase signal pathways in Schwann cells (2011), J. Mol. Neurosci., 45, 269-276.
Organisms: Rattus norvegicus
Function: malfunction (silencing of beta-1,4-GalT I suppresses TNF-alpha autocrine, while overexpression of beta-1,4-GalT I promotes TNF-alpha autocrine in TNF-alpha-treated Schwann cells); physiological function (beta-1,4-GalT I plays a positive role in the regulation of TNF-alpha-induced TNF-alpha secretion. It promotes the activation of ERK, JNK, and P38 MAP kinase signal pathways which subsequently enhance TNF-alpha secretion in TNF-alpha-treated Schwann cells)
Expression: down-regulated (anti-TNFR1 antibody suppresses the expression of beta-1,4-GalT I, and TNF-alpha autocrine)
Source tissue: Schwann cell

Yuan, Q.; Yang, H.; Cheng, C.; Li, C.; Wu, X.; Huan, W.; Sun, H.; Zhou, Z.; Wang, Y.; Zhao, Y.; Lu, X.; Shen, A. beta-1,4-Galactosyltransferase I involved in Schwann cells proliferation and apoptosis induced by tumor necrosis factor-alpha via the activation of MAP kinases signal pathways (2012), Mol. Cell. Biochem., 365, 149-158.
Organisms: Rattus norvegicus
Function: malfunction (overexpression of beta-1,4-GalT-I represses Schwann cell proliferation induced by low concentration of TNF-alpha via ERK1/2 signal pathway and TNFR2, while knocking down beta-1,4-GalT I expression inhibits Schwann cell apoptosis induced by high concentration of TNF-alpha via P38, JNK signal pathways, and TNFR1); physiological function (beta-1,4-GalT I plays an important role in Schwann cell proliferation and apoptosis induced by TNF-alpha via different signal pathways and TNF-alpha receptor)
Source tissue: Schwann cell

Tang, W.; Weng, S.; Zhang, S.; Wu, W.; Dong, L.; Shen, X.; Zhang, S.; Gu, J.; Xue, R. Direct interaction between surface beta1,4-galactosyltransferase 1 and epidermal growth factor receptor (EGFR) inhibits EGFR activation in hepatocellular carcinoma (2013), Biochem. Biophys. Res. Commun., 434, 449-454.
Organisms: Homo sapiens
Natural substrates and products: UDP-alpha-D-galactose + N-acetyl-beta-D-glucosaminylglycopeptide -> UDP + beta-D-galactosyl-(1->4)-N-acetyl-beta-D-glucosaminylglycopeptide
Function: physiological function (direct interaction between the enzyme and epidermal growth factor receptor inhibits epidermal growth factor receptor activation in hepatocellular carcinoma)
Source tissue: SMMC-7721 cell
Subunits: x * 70000, SDS-PAGE
Molecular weight: 70000 Da (x * 70000, SDS-PAGE)
Cloning: expressed in Escherichia coli DH5alpha cells
Purification: GST Sepharose column chromatography, and gel filtration

Jiang, J.; Kanabar, V.; Padilla, B.; Man, F.; Pitchford, S.C.; Page, C.P.; Wagner, G.K. Uncharged nucleoside inhibitors of beta-1,4-galactosyltransferase with activity in cells (2016), Chem. Commun. (Camb.), 52, 3955-3958.
Organisms: Homo sapiens
Natural substrates and products: UDP-alpha-D-galactose + N-acetyl-beta-D-glucosaminylglycopeptide -> UDP + beta-D-galactosyl-(1->4)-N-acetyl-beta-D-glucosaminylglycopeptide
Inhibitors (-): 5'-alpha-D-galactopryanosyl-diphospho-5-(1H-indol-4-yl)-uridine; 5'-alpha-D-galactopryanosyl-diphospho-5-[5-({[1-(1H-indol-3-yl)ethyl]amino}methyl)thiophene-2-yl]uridine; 5-(5-formylthien-2-yl)-UDP-alpha-D-galactose; 5-(5-formylthien-2-yl)-uridine; 5-(indol-4-yl)-uridine; 5-[5-({[1-(1H-indol-3-yl)ethyl]amino}methyl)thiophene-2-yl]uridine
IC50: 0.012 mM for 5-(5-formylthien-2-yl)-UDP-alpha-D-galactose (pH and temperature not specified in the publication); 1 mM for 5-(5-formylthien-2-yl)-uridine (IC50 above 1.0 mM, pH and temperature not specified in the publication)

Tokuda, N.; Numata, S.; Li, X.; Nomura, T.; Takizawa, M.; Kondo, Y.; Yamashita, Y.; Hashimoto, N.; Kiyono, T.; Urano, T.; Furukawa, K.; Furukawa, K. beta4GalT6 is involved in the synthesis of lactosylceramide with less intensity than beta4GalT5 (2013), Glycobiology, 23, 1175-1183.
Organisms: Mus musculus
Natural substrates and products: UDP-alpha-D-galactose + N-acetyl-beta-D-glucosaminylglycopeptide -> UDP + beta-D-galactosyl-(1->4)-N-acetyl-beta-D-glucosaminylglycopeptide
Function: malfunction (gene silencing of isoform beta4GalT5 results in the marked reduction in lactosylceramide synthase activity); metabolism (the isoform beta4GalT6 plays a role as lactosylceramide synthase, while isoform beta4GalT5 acts as a main enzyme for lactosylceramide biosynthesis)
Source tissue: brain

Tsutsui, Y.; Ramakrishnan, B.; Qasba, P.K. Crystal structures of beta-1,4-galactosyltransferase 7 enzyme reveal conformational changes and substrate binding (2013), J. Biol. Chem., 288, 31963-31970.
Organisms: Homo sapiens
Natural substrates and products: UDP-alpha-D-galactose + N-acetyl-beta-D-glucosaminylglycopeptide -> UDP + beta-D-galactosyl-(1->4)-N-acetyl-beta-D-glucosaminylglycopeptide
Metals and ions: Mn2+ (required)

Saliba, M.; Ramalanjaona, N.; Gulberti, S.; Bertin-Jung, I.; Thomas, A.; Dahbi, S.; Lopin-Bon, C.; Jacquinet, J.C.; Breton, C.; Ouzzine, M.; Fournel-Gigleux, S. Probing the acceptor active site organization of the human recombinant beta1,4-galactosyltransferase 7 and design of xyloside-based inhibitors (2015), J. Biol. Chem., 290, 7658-7670.
Organisms: Homo sapiens
Substrates and products: UDP-alpha-D-galactose + 4-methylumbelliferyl-beta-D-xylopyranoside -> ?
Inhibitors (-): 4-methylumbelliferyl 4-deoxy-4-fluoro-beta-D-xylopyranoside; 4-methylumbelliferyl 4-deoxy-beta-D-xylopyranoside
Ki: 0.06 mM for 4-methylumbelliferyl 4-deoxy-4-fluoro-beta-D-xylopyranoside (recombinant wild type enzyme, at pH 7.0 and 37°C); 1.28 mM for 4-methylumbelliferyl 4-deoxy-beta-D-xylopyranoside (recombinant wild type enzyme, at pH 7.0 and 37°C)
IC50: 0.03 mM for 4-methylumbelliferyl 4-deoxy-4-fluoro-beta-D-xylopyranoside (recombinant wild type enzyme, at pH 7.0 and 37°C); 0.53 mM for 4-methylumbelliferyl 4-deoxy-beta-D-xylopyranoside (recombinant wild type enzyme, at pH 7.0 and 37°C)
KM: 0.22 mM for UDP-alpha-D-galactose (recombinant wild type enzyme, at pH 7.0 and 37°C); 0.27 mM for UDP-alpha-D-galactose (mutant enzyme R270A, at pH 7.0 and 37°C); 0.29 mM for UDP-alpha-D-galactose (mutant enzyme R226K, at pH 7.0 and 37°C); 0.32 mM for UDP-alpha-D-galactose (mutant enzyme H195R, at pH 7.0 and 37°C); 0.32 mM for UDP-alpha-D-galactose (mutant enzyme Y199F, at pH 7.0 and 37°C); 0.33 mM for UDP-alpha-D-galactose (mutant enzyme H195Q, at pH 7.0 and 37°C); 0.34 mM for UDP-alpha-D-galactose (mutant enzyme R226A, at pH 7.0 and 37°C); 0.34 mM for UDP-alpha-D-galactose (mutant enzyme Y196F, at pH 7.0 and 37°C); 0.35 mM for 4-methylumbelliferyl-beta-D-xylopyranoside (mutant enzyme H195R, at pH 7.0 and 37°C); 0.35 mM for 4-methylumbelliferyl-beta-D-xylopyranoside (recombinant wild type enzyme, at pH 7.0 and 37°C); 0.37 mM for UDP-alpha-D-galactose (mutant enzyme R270K, at pH 7.0 and 37°C); 0.4 mM for UDP-alpha-D-galactose (mutant enzyme H195A, at pH 7.0 and 37°C); 0.44 mM for 4-methylumbelliferyl-beta-D-xylopyranoside (mutant enzyme R226A, at pH 7.0 and 37°C); 0.46 mM for 4-methylumbelliferyl-beta-D-xylopyranoside (mutant enzyme R226K, at pH 7.0 and 37°C); 0.54 mM for 4-methylumbelliferyl-beta-D-xylopyranoside (mutant enzyme R270K, at pH 7.0 and 37°C); 0.55 mM for 4-methylumbelliferyl-beta-D-xylopyranoside (mutant enzyme H195Q, at pH 7.0 and 37°C); 0.59 mM for 4-methylumbelliferyl-beta-D-xylopyranoside (mutant enzyme Y199F, at pH 7.0 and 37°C); 0.6 mM for 4-methylumbelliferyl-beta-D-xylopyranoside (mutant enzyme R270A, at pH 7.0 and 37°C); 0.64 mM for 4-methylumbelliferyl-beta-D-xylopyranoside (mutant enzyme H195A, at pH 7.0 and 37°C); 1.06 mM for 4-methylumbelliferyl-beta-D-xylopyranoside (mutant enzyme Y196F, at pH 7.0 and 37°C)
kcat: 0.5 s-1 for UDP-alpha-D-galactose (mutant enzyme Y196F, at pH 7.0 and 37°C); 0.5 s-1 for 4-methylumbelliferyl-beta-D-xylopyranoside (mutant enzyme Y196F, at pH 7.0 and 37°C); 0.77 s-1 for UDP-alpha-D-galactose (mutant enzyme R270A, at pH 7.0 and 37°C); 0.77 s-1 for 4-methylumbelliferyl-beta-D-xylopyranoside (mutant enzyme R270A, at pH 7.0 and 37°C); 0.82 s-1 for UDP-alpha-D-galactose (mutant enzyme R270K, at pH 7.0 and 37°C); 0.82 s-1 for 4-methylumbelliferyl-beta-D-xylopyranoside (mutant enzyme R270K, at pH 7.0 and 37°C); 0.89 s-1 for UDP-alpha-D-galactose (mutant enzyme R226A, at pH 7.0 and 37°C); 0.89 s-1 for 4-methylumbelliferyl-beta-D-xylopyranoside (mutant enzyme R226A, at pH 7.0 and 37°C); 1.2 s-1 for UDP-alpha-D-galactose (mutant enzyme Y199F, at pH 7.0 and 37°C); 1.2 s-1 for 4-methylumbelliferyl-beta-D-xylopyranoside (mutant enzyme Y199F, at pH 7.0 and 37°C); 1.35 s-1 for UDP-alpha-D-galactose (mutant enzyme R226K, at pH 7.0 and 37°C); 1.35 s-1 for 4-methylumbelliferyl-beta-D-xylopyranoside (mutant enzyme R226K, at pH 7.0 and 37°C); 1.49 s-1 for UDP-alpha-D-galactose (mutant enzyme H195R, at pH 7.0 and 37°C); 1.49 s-1 for 4-methylumbelliferyl-beta-D-xylopyranoside (mutant enzyme H195R, at pH 7.0 and 37°C); 1.51 s-1 for UDP-alpha-D-galactose (recombinant wild type enzyme, at pH 7.0 and 37°C); 1.51 s-1 for 4-methylumbelliferyl-beta-D-xylopyranoside (recombinant wild type enzyme, at pH 7.0 and 37°C); 1.62 s-1 for UDP-alpha-D-galactose (mutant enzyme H195Q, at pH 7.0 and 37°C); 1.62 s-1 for 4-methylumbelliferyl-beta-D-xylopyranoside (mutant enzyme H195Q, at pH 7.0 and 37°C); 1.93 s-1 for UDP-alpha-D-galactose (mutant enzyme H195A, at pH 7.0 and 37°C); 1.93 s-1 for 4-methylumbelliferyl-beta-D-xylopyranoside (mutant enzyme H195A, at pH 7.0 and 37°C)
kcat/KM: 0.47 mM-1 s-1 for 4-methylumbelliferyl-beta-D-xylopyranoside (mutant enzyme Y196F, at pH 7.0 and 37°C); 1.2 mM-1 s-1 for 4-methylumbelliferyl-beta-D-xylopyranoside (mutant enzyme R270A, at pH 7.0 and 37°C); 1.42 mM-1 s-1 for 4-methylumbelliferyl-beta-D-xylopyranoside (mutant enzyme R270K, at pH 7.0 and 37°C); 1.47 mM-1 s-1 for UDP-alpha-D-galactose (mutant enzyme Y196F, at pH 7.0 and 37°C); 1.87 mM-1 s-1 for 4-methylumbelliferyl-beta-D-xylopyranoside (mutant enzyme R226A, at pH 7.0 and 37°C); 1.88 mM-1 s-1 for 4-methylumbelliferyl-beta-D-xylopyranoside (mutant enzyme Y199F, at pH 7.0 and 37°C); 2.32 mM-1 s-1 for UDP-alpha-D-galactose (mutant enzyme R270K, at pH 7.0 and 37°C); 2.85 mM-1 s-1 for UDP-alpha-D-galactose (mutant enzyme R226A, at pH 7.0 and 37°C); 2.92 mM-1 s-1 for 4-methylumbelliferyl-beta-D-xylopyranoside (mutant enzyme R226K, at pH 7.0 and 37°C); 2.95 mM-1 s-1 for 4-methylumbelliferyl-beta-D-xylopyranoside (mutant enzyme H195Q, at pH 7.0 and 37°C); 3 mM-1 s-1 for 4-methylumbelliferyl-beta-D-xylopyranoside (mutant enzyme H195A, at pH 7.0 and 37°C); 3.07 mM-1 s-1 for UDP-alpha-D-galactose (mutant enzyme R270A, at pH 7.0 and 37°C); 4.03 mM-1 s-1 for 4-methylumbelliferyl-beta-D-xylopyranoside (mutant enzyme H195R, at pH 7.0 and 37°C); 4.05 mM-1 s-1 for UDP-alpha-D-galactose (mutant enzyme Y199F, at pH 7.0 and 37°C); 4.17 mM-1 s-1 for 4-methylumbelliferyl-beta-D-xylopyranoside (recombinant wild type enzyme, at pH 7.0 and 37°C); 4.7 mM-1 s-1 for UDP-alpha-D-galactose (mutant enzyme R226K, at pH 7.0 and 37°C); 4.85 mM-1 s-1 for UDP-alpha-D-galactose (mutant enzyme H195A, at pH 7.0 and 37°C); 4.92 mM-1 s-1 for UDP-alpha-D-galactose (mutant enzyme H195Q, at pH 7.0 and 37°C); 4.92 mM-1 s-1 for UDP-alpha-D-galactose (mutant enzyme H195R, at pH 7.0 and 37°C); 7.08 mM-1 s-1 for UDP-alpha-D-galactose (recombinant wild type enzyme, at pH 7.0 and 37°C)
Variants: H195A (the mutant shows reduced activity compared to the wild type enzyme); H195Q (the mutant shows reduced activity compared to the wild type enzyme); H195R (the mutant shows reduced activity compared to the wild type enzyme); R226A (the mutant shows reduced activity compared to the wild type enzyme); R226K (the mutant shows reduced activity compared to the wild type enzyme); R270A (the mutant shows reduced activity compared to the wild type enzyme); R270K (the mutant shows reduced activity compared to the wild type enzyme); Y194A (inactive); Y194F (inactive); Y196A (inactive); Y196F (the mutant shows reduced activity compared to the wild type enzyme); Y199A (inactive); Y199F (the mutant shows reduced activity compared to the wild type enzyme)
Cloning: expressed in Escherichia coli BL21(DE3) cells
Purification: glutathione Sepharose column chromatography

Geisler, C.; Mabashi-Asazuma, H.; Kuo, C.W.; Khoo, K.H.; Jarvis, D.L. Engineering beta1,4-galactosyltransferase I to reduce secretion and enhance N-glycan elongation in insect cells (2015), J. Biotechnol., 193, 52-65.
Organisms: Bos taurus
Natural substrates and products: UDP-alpha-D-galactose + N-acetyl-beta-D-glucosaminylglycopeptide -> UDP + beta-D-galactosyl-(1->4)-N-acetyl-beta-D-glucosaminylglycopeptide
Localisation: Golgi apparatus; membrane
Cloning: expressed in Sf9 insect cells
Purification: nickel-affinity column chromatography

Hesselink, T.; Rouwendal, G.J.; Henquet, M.G.; Florack, D.E.; Helsper, J.P.; Bosch, D. Expression of natural human beta1,4-GalT1 variants and of non-mammalian homologues in plants leads to differences in galactosylation of N-glycans (2014), Transgenic Res., 23, 717-728.
Organisms: Danio rerio, Gallus gallus, Homo sapiens
Natural substrates and products: UDP-alpha-D-galactose + N-acetyl-beta-D-glucosaminylglycopeptide -> UDP + beta-D-galactosyl-(1->4)-N-acetyl-beta-D-glucosaminylglycopeptide [Homo sapiens, Danio rerio, Gallus gallus]
Cloning: expressed in Nicotiana tabacum [Homo sapiens, Danio rerio, Gallus gallus]

Li, Y.; Xue, M.; Sheng, X.; Yu, H.; Zeng, J.; Thon, V.; Chen, Y.; Muthana, M.; Wang, P.; Chen, X. Donor substrate promiscuity of bacterial beta1-3-N-acetylglucosaminyltransferases and acceptor substrate flexibility of beta1-4-galactosyltransferases (2016), Bioorg. Med. Chem., 24, 1696-1705 .
Organisms: Bos taurus, Helicobacter pylori, Neisseria meningitidis
Natural substrates and products: UDP-alpha-D-galactose + N-acetyl-beta-D-glucosaminylglycopeptide -> UDP + beta-D-galactosyl-(1->4)-N-acetyl-beta-D-glucosaminylglycopeptide [Bos taurus, Neisseria meningitidis, Helicobacter pylori]
Substrates and products: no activity with Glcbeta(1->3)Lacbeta-MU, GlcNAc6Sbeta(1->3)Lacbeta-MU, GlcNAc6N3beta(1->3)Lacbeta-MU, GlcNAc6NH2beta(1->3)Lacbeta-MU, GlcNAcPhPhbeta(1->3)Lacbeta-MU, GlcNGcbeta(1->3)Lacbeta-MU, GlcNH2beta(1->3)Lacbeta-MU, GalNAcbeta(1->3)Lacbeta-MU or Galbeta(1->)3Lacbeta-MU as acceptor [Bos taurus]; no activity with Glcbeta(1->3)Lacbeta-MU, GlcNAcPhPhbeta(1->3)Lacbeta-MU, GlcNH2beta(1->3)Lacbeta-MU, GalNAcbeta(1->3)Lacbeta-MU or Galbeta(1->)3Lacbeta-MU as acceptor [Helicobacter pylori]; no activity with GlcNAc6Sbeta(1->3)Lacbeta-MU, GlcNAc6NH2beta(1->3)Lacbeta-MU, GlcNH2beta(1->3)Lacbeta-MU, GalNAcbeta(1->3)Lacbeta-MU or Galbeta(1->)3Lacbeta-MU as acceptor [Neisseria meningitidis]; UDP-alpha-D-galactose + -> ? [Helicobacter pylori]; UDP-alpha-D-galactose + 4-methylumbelliferyl beta-D-Glc(1->3)-beta-D-Gal-(1->4)-beta-D-Glc -> ? (95-100% activity) [Neisseria meningitidis]; UDP-alpha-D-galactose + 4-methylumbelliferyl beta-D-GlcNAc(1->3)-beta-D-Gal-(1->4)-beta-D-Glc -> ? (100% activity) [Neisseria meningitidis, Helicobacter pylori]; UDP-alpha-D-galactose + 4-methylumbelliferyl beta-D-GlcNAc-(1->3)-beta-D-Gal-(1->4)-beta-D-Glc -> ? (90-95% activity) [Bos taurus]; UDP-alpha-D-galactose + 4-methylumbelliferyl beta-D-GlcNAc-N3(1->3)-beta-D-Gal-(1->4)-beta-D-Glc -> ? (100% activity) [Neisseria meningitidis, Helicobacter pylori]; UDP-alpha-D-galactose + 4-methylumbelliferyl beta-D-GlcNAc-N3(1->3)-beta-D-Gal-(1->4)-beta-D-Glc -> ? (35-40% activity) [Bos taurus]; UDP-alpha-D-galactose + 4-methylumbelliferyl beta-D-GlcNAc6N3(1->3)-beta-D-Gal-(1->4)-beta-D-Glc -> ? (100% activity) [Helicobacter pylori]; UDP-alpha-D-galactose + 4-methylumbelliferyl beta-D-GlcNAc6N3(1->3)-beta-D-Gal-(1->4)-beta-D-Glc -> ? (5-10% activity) [Neisseria meningitidis]; UDP-alpha-D-galactose + 4-methylumbelliferyl beta-D-GlcNAc6NH2(1->3)-beta-D-Gal-(1->4)-beta-D-Glc -> ? (20% activity) [Helicobacter pylori]; UDP-alpha-D-galactose + 4-methylumbelliferyl beta-D-GlcNAc6OSO3-(1->3)-beta-D-Gal-(1->4)-beta-D-Glc -> ? (100% activity) [Helicobacter pylori]; UDP-alpha-D-galactose + 4-methylumbelliferyl beta-D-GlcNAcPh(1->3)-beta-D-Gal-(1->4)-beta-D-Glc -> ? (100% activity) [Neisseria meningitidis]; UDP-alpha-D-galactose + 4-methylumbelliferyl beta-D-GlcNAcPh(1->3)-beta-D-Gal-(1->4)-beta-D-Glc -> ? (20-25% activity) [Bos taurus]; UDP-alpha-D-galactose + 4-methylumbelliferyl beta-D-GlcNAcPh(1->3)-beta-D-Gal-(1->4)-beta-D-Glc -> ? (50% activity) [Helicobacter pylori]; UDP-alpha-D-galactose + 4-methylumbelliferyl beta-D-GlcNAcPhPh(1->3)-beta-D-Gal-(1->4)-beta-D-Glc -> ? (100% activity) [Neisseria meningitidis]; UDP-alpha-D-galactose + 4-methylumbelliferyl beta-D-GlcNGc(1->3)-beta-D-Gal-(1->4)-beta-D-Glc -> ? (75-80% activity) [Helicobacter pylori]; UDP-alpha-D-galactose + 4-methylumbelliferyl beta-D-GlcNGc(1->3)-beta-D-Gal-(1->4)-beta-D-Glc -> ? (90-95% activity) [Neisseria meningitidis]; UDP-alpha-D-galactose + 4-methylumbelliferyl beta-D-GlcNTFA(1->3)-beta-D-Gal-(1->4)-beta-D-Glc -> ? (100% activity) [Helicobacter pylori]; UDP-alpha-D-galactose + 4-methylumbelliferyl beta-D-GlcNTFA(1->3)-beta-D-Gal-(1->4)-beta-D-Glc -> ? (95-100% activity) [Neisseria meningitidis]; UDP-alpha-D-galactose + 4-methylumbelliferyl beta-D-GlcNTFA-(1->3)-beta-D-Gal-(1->4)-beta-D-Glc -> ? (60-65% activity) [Bos taurus]
Cloning: expressed in Escherichia coli BL21(DE3) cells [Bos taurus, Neisseria meningitidis, Helicobacter pylori]
Purification: Ni-NTA column chromatography [Bos taurus, Neisseria meningitidis, Helicobacter pylori]

Huang, K.; Parmeggiani, F.; Ledru, H.; Hollingsworth, K.; Mas Pons, J.; Marchesi, A.; Both, P.; Mattey, A.P.; Pallister, E.; Bulmer, G.S.; van Munster, J.M.; Turnbull, W.B.; Galan, M.C.; Flitsch, S.L. Enzymatic synthesis of N-acetyllactosamine from lactose enabled by recombinant beta1,4-galactosyltransferases (2019), Org. Biomol. Chem., 17, 5920-5924 .
Organisms: Neisseria meningitidis, Neisseria meningitidis serogroup A, Neisseria meningitidis serogroup A Z2491, Neisseria meningitidis serogroup B, Neisseria meningitidis serogroup B MC58
Natural substrates and products: UDP-alpha-D-galactose + N-acetyl-beta-D-glucosaminylglycopeptide -> UDP + beta-D-galactosyl-(1->4)-N-acetyl-beta-D-glucosaminylglycopeptide [Neisseria meningitidis, Neisseria meningitidis serogroup A, Neisseria meningitidis serogroup B, Neisseria meningitidis serogroup A Z2491, Neisseria meningitidis serogroup B MC58]
Substrates and products: UDP-alpha-D-galactose + Glc-ITag -> UDP + Lac-ITag (Glc-ITag is 3-(4-(3-methylimidazolium)methylbenzyloxycarbonylamino)propyl-beta-D-glucopyranoside) [Neisseria meningitidis, Neisseria meningitidis serogroup A, Neisseria meningitidis serogroup B, Neisseria meningitidis serogroup A Z2491, Neisseria meningitidis serogroup B MC58]; UDP-alpha-D-galactose + GlcNac-ITag -> UDP + LacNAc-ITag (GlcNac-ITag is 3-(4-(3-methylimidazolium)methylbenzylcarbamate)propyl 2-acetamido-2-deoxy-beta-D-glucopyranoside) [Neisseria meningitidis, Neisseria meningitidis serogroup A, Neisseria meningitidis serogroup B, Neisseria meningitidis serogroup A Z2491, Neisseria meningitidis serogroup B MC58]
Metals and ions: Mg2+ (10 mM used in assay conditions) [Neisseria meningitidis, Neisseria meningitidis serogroup A, Neisseria meningitidis serogroup B]; Mn2+ (10 mM used in assay conditions) [Neisseria meningitidis, Neisseria meningitidis serogroup A, Neisseria meningitidis serogroup B]
Subunits: x * 34100, calculated from amino acid sequence [Neisseria meningitidis serogroup A]; x * 32800, calculated from amino acid sequence [Neisseria meningitidis]; x * 33700, calculated from amino acid sequence [Neisseria meningitidis serogroup B]
Purification: ammonium sulfate precipitation [Neisseria meningitidis, Neisseria meningitidis serogroup A, Neisseria meningitidis serogroup B]

Enzyme: EC 2.4.1.38: beta-N-acetylglucosaminylglycopeptide beta-1,4-galactosyltransferase.
Zhu 2012, Names used: beta 1, 4-GalT-I [Mus musculus, Homo sapiens]; beta-1,4-galactosyltransferase I [Mus musculus, Homo sapiens]
Wang 2010, Names used: beta 1,4-GalT-I; beta-1,4-galactosyltransferase I
Liu 2012a, Names used: beta-1,4-galactosyltransferase I; beta-1,4-GalT-I
Liu 2012b, Names used: beta-1,4-galactosyltransferase I
Kouno 2011, Names used: beta-1,4-galactosyltransferase I; beta4GalT-II
Yang 2011, Names used: beta-1,4-galactosyltransferase I; beta-1,4-GalT I
Yuan 2012, Names used: beta-1,4-galactosyltransferase I; beta-1,4-GalT-I
Tang 2013, Names used: beta1,4-galactosyltransferase 1; beta1,4GT1
Jiang 2016, Names used: beta-1,4-galactosyltransferase; beta-1,4-GalT
Tokuda 2013, Names used: beta-1,4-GalT5 (isoform); beta-1,4-GalT6 (isoform); beta1,4-galactosyltransferase
Tsutsui 2013, Protein: B4GALT7 (Q9UBV7)
Tsutsui 2013, Names used: beta-1,4-GalT7; beta1,4-galactosyltransferase 7
Saliba 2015, Protein: B4GALT7 (Q9UBV7)
Saliba 2015, Names used: beta1,4-galactosyltransferase 7; beta4GalT7
Geisler 2015, Protein: B4GALT1 (P08037)
Geisler 2015, Names used: B4GALT1; beta1,4-galactosyltransferase I
Hesselink 2014, Protein: b4galt1l (C1KH59) [Danio rerio]; CKI (Q92074) [Gallus gallus]; B4GALT1 (P15291) [Homo sapiens]
Hesselink 2014, Names used: beta1,4-galactosyltransferase 1 [Homo sapiens, Danio rerio, Gallus gallus]; beta1,4-GalT1 [Homo sapiens, Danio rerio, Gallus gallus]; GALT [Homo sapiens, Danio rerio, Gallus gallus]
Li 2016, Names used: beta1-4-galactosyltransferase [Bos taurus, Neisseria meningitidis, Helicobacter pylori]; beta4GalT [Bos taurus, Neisseria meningitidis, Helicobacter pylori]; LgtB [Neisseria meningitidis]
Huang 2019, Protein: lgtH (Q2TIJ3) [Neisseria meningitidis]; lgtB (P57033) [Neisseria meningitidis serogroup A, Neisseria meningitidis serogroup A Z2491]; lgtB (Q51116) [Neisseria meningitidis serogroup B, Neisseria meningitidis serogroup B MC58]
Huang 2019, Names used: beta1,4-galactosyltransferase [Neisseria meningitidis, Neisseria meningitidis serogroup A, Neisseria meningitidis serogroup B]; beta4GalT [Neisseria meningitidis, Neisseria meningitidis serogroup A, Neisseria meningitidis serogroup B]; LgtB-A [Neisseria meningitidis serogroup A]; LgtB-B [Neisseria meningitidis serogroup B]; LgtH [Neisseria meningitidis]